Curated chemical-gene interactions, Comparative Toxicogenomics Database (part 3 of 14)
Organism: Mus musculus

- 3,3',4,5'-tetrahydroxystilbene inhibits the reaction [[Dexamethasone co-treated with the compound co-treated with INS protein] results in increased expression of CEBPB mRNA] (PMID 22298784)
- 5,7-dihydroxy-2-methyl-8-(4-(3-hydroxy-1-methyl)-piperidinyl)-4H-1-benzopyran-4-one inhibits the reaction [[INS1 protein co-treated with the compound co-treated with Dexamethasone] results in increased expression of CEBPB protein] (PMID 24646949)
- Acrylamide promotes the reaction [[the compound co-treated with Dexamethasone co-treated with INS1 protein] results in increased phosphorylation of CEBPB protein] (PMID 30409764)
- andrographolide affects the reaction [[the compound co-treated with Dexamethasone co-treated with INS1 protein] affects the expression of CEBPB mRNA] (PMID 27475717)
- andrographolide inhibits the reaction [[the compound co-treated with Dexamethasone co-treated with INS1 protein] results in increased expression of and results in increased phosphorylation of CEBPB protein] (PMID 27475717)
- boric acid inhibits the reaction [[Dexamethasone co-treated with the compound co-treated with INS protein] results in increased expression of CEBPB mRNA] (PMID 28285642)
- [Dexamethasone co-treated with the compound co-treated with INS1 protein] results in increased expression of CEBPB mRNA (PMID 34302803)
- [Dexamethasone co-treated with the compound co-treated with INS protein] results in increased expression of CEBPB mRNA (PMID 22298784, 28031460, 28285642)
- [Dexamethasone co-treated with Rosiglitazone co-treated with the compound co-treated with INS1 protein] results in increased expression of CEBPB mRNA (PMID 16054899)
- dorsomorphin inhibits the reaction [rotenoisin A inhibits the reaction [[INS1 protein co-treated with Dexamethasone co-treated with the compound] results in increased expression of CEBPB protein]] (PMID 30446312)
- Glycyrrhizic Acid inhibits the reaction [[Dexamethasone co-treated with the compound co-treated with INS1 protein] results in increased expression of CEBPB mRNA] (PMID 34302803)
- [INS1 protein co-treated with the compound co-treated with Dexamethasone] results in increased expression of CEBPB protein (PMID 24646949)
- [INS1 protein co-treated with Dexamethasone co-treated with the compound] results in increased expression of CEBPB mRNA (PMID 30446312)
- [INS protein co-treated with Dexamethasone co-treated with the compound co-treated with Rosiglitazone co-treated with Indomethacin] results in increased expression of CEBPB mRNA (PMID 33412187)
- [INS protein co-treated with Dexamethasone co-treated with the compound co-treated with Rosiglitazone co-treated with Indomethacin] results in increased expression of CEBPB protein (PMID 33412187)
- ITGB1 protein promotes the reaction [ST6GAL1 protein inhibits the reaction [[Dexamethasone co-treated with the compound co-treated with INS protein] results in increased expression of CEBPB mRNA]] (PMID 28031460)
- Rifampin inhibits the reaction [[INS protein co-treated with Dexamethasone co-treated with the compound co-treated with Rosiglitazone co-treated with Indomethacin] results in increased expression of CEBPB mRNA] (PMID 33412187)
- Rifampin inhibits the reaction [[INS protein co-treated with Dexamethasone co-treated with the compound co-treated with Rosiglitazone co-treated with Indomethacin] results in increased expression of CEBPB protein] (PMID 33412187)
- rotenoisin A inhibits the reaction [[INS1 protein co-treated with Dexamethasone co-treated with the compound] results in increased expression of CEBPB mRNA] (PMID 30446312)
- rotenoisin A inhibits the reaction [[INS1 protein co-treated with Dexamethasone co-treated with the compound] results in increased expression of CEBPB protein] (PMID 30446312)
- sodium pentaborate inhibits the reaction [[Dexamethasone co-treated with the compound co-treated with INS protein] results in increased expression of CEBPB mRNA] (PMID 28285642)
- ST6GAL1 protein inhibits the reaction [[Dexamethasone co-treated with the compound co-treated with INS protein] results in increased expression of CEBPB mRNA] (PMID 28031460)
- 2-(2-amino-3-methoxyphenyl)-4H-1-benzopyran-4-one inhibits the reaction [[Dexamethasone co-treated with the compound co-treated with INS1 protein] results in increased expression of CEBPD mRNA] (PMID 34302803)
- [Dexamethasone co-treated with the compound co-treated with INS1 protein] results in increased expression of CEBPD mRNA (PMID 34302803)
- [Dexamethasone co-treated with the compound co-treated with INS protein] results in increased expression of CEBPD mRNA (PMID 30903904)
- [Dexamethasone co-treated with Rosiglitazone co-treated with the compound co-treated with INS1 protein] results in increased expression of CEBPD mRNA (PMID 16054899)
- Glycyrrhizic Acid inhibits the reaction [[Dexamethasone co-treated with the compound co-treated with INS1 protein] results in increased expression of CEBPD mRNA] (PMID 34302803)
- [INS protein co-treated with Dexamethasone co-treated with the compound co-treated with Rosiglitazone co-treated with Indomethacin] results in increased expression of CEBPD mRNA (PMID 33412187)
- [INS protein co-treated with Dexamethasone co-treated with the compound co-treated with Rosiglitazone co-treated with Indomethacin] results in increased expression of CEBPD protein (PMID 33412187)
- Rifampin inhibits the reaction [[INS protein co-treated with Dexamethasone co-treated with the compound co-treated with Rosiglitazone co-treated with Indomethacin] results in increased expression of CEBPD mRNA] (PMID 33412187)
- [Dexamethasone co-treated with Rosiglitazone co-treated with the compound co-treated with INS1 protein] results in increased expression of CELF2 mRNA (PMID 16054899)
- [Tetrachlorodibenzodioxin co-treated with EGF protein] inhibits the reaction [[Dexamethasone co-treated with Rosiglitazone co-treated with the compound co-treated with INS1 protein] results in increased expression of CELF2 mRNA] (PMID 16054899)
- Tetrachlorodibenzodioxin inhibits the reaction [[Dexamethasone co-treated with Rosiglitazone co-treated with the compound co-treated with INS1 protein] results in increased expression of CELF2 mRNA] (PMID 16054899)
- [the compound co-treated with Dexamethasone co-treated with INS protein] results in increased expression of CES1D mRNA (PMID 24848799)
- [the compound co-treated with butylbenzyl phthalate co-treated with INS protein] results in increased expression of CFD mRNA (PMID 26820058)
- [the compound co-treated with Dexamethasone co-treated with INS1 protein] results in increased expression of CFD mRNA (PMID 23428407)
- [bisphenol A co-treated with the compound co-treated with INS protein] results in increased expression of CFD mRNA (PMID 27273607)
- [bisphenol S co-treated with the compound co-treated with INS protein] results in increased expression of CFD mRNA (PMID 27273607)
- Calcitriol inhibits the reaction [the compound results in increased expression of CFD mRNA] (PMID 9564879)
- [INS1 protein co-treated with Dexamethasone co-treated with the compound] results in increased expression of CFD mRNA (PMID 26972250)
- (+)-JQ1 compound inhibits the reaction [[INS1 protein co-treated with Dexamethasone co-treated with the compound] results in increased expression of CFD mRNA] (PMID 26972250)
- [the compound co-treated with Colforsin] results in increased activity of CFTR protein (PMID 15517342)
- the compound promotes the reaction [CGB3 protein results in increased secretion of Testosterone] (PMID 26377646)
- [the compound co-treated with Dexamethasone co-treated with INS protein] results in increased expression of CIDEA mRNA (PMID 24848799)
- [licarin A affects the susceptibility to [INS protein co-treated with the compound co-treated with Dexamethasone]] which results in increased expression of CIDEA mRNA (PMID 29288687)
- [mangiferin co-treated with the compound co-treated with Dexamethasone co-treated with INS1 protein] results in increased expression of CIDEA mRNA (PMID 32417366)
- [Roscovitine co-treated with Dexamethasone co-treated with the compound co-treated with INS1 protein] results in increased expression of CIDEA mRNA (PMID 34323617)
- [Rosiglitazone affects the susceptibility to [INS protein co-treated with the compound co-treated with Dexamethasone]] which results in increased expression of CIDEA mRNA (PMID 29288687)
- [Rosiglitazone co-treated with the compound co-treated with Dexamethasone co-treated with INS1 protein] results in increased expression of CIDEA mRNA (PMID 32417366)
- [Rosiglitazone co-treated with Dexamethasone co-treated with the compound co-treated with INS1 protein] results in increased expression of CIDEA mRNA (PMID 34323617)
- [15-deoxy-delta(12,14)-prostaglandin J2 co-treated with Dexamethasone co-treated with the compound co-treated with INS1 protein] results in increased expression of CIDEC mRNA (PMID 34323617)
- [quinoxyfen co-treated with Dexamethasone co-treated with the compound co-treated with INS1 protein] results in increased expression of CIDEC mRNA (PMID 34323617)
- [Rosiglitazone co-treated with the compound co-treated with Dexamethasone co-treated with INS1 protein] results in increased expression of CIDEC mRNA (PMID 23086663)
- [Rosiglitazone co-treated with Dexamethasone co-treated with the compound co-treated with INS1 protein] results in increased expression of CIDEC mRNA (PMID 34323617)
- [tetrabromobisphenol A co-treated with Dexamethasone co-treated with the compound co-treated with INS1 protein] results in increased expression of CIDEC mRNA (PMID 34323617)
- [triflumizol co-treated with the compound co-treated with Dexamethasone co-treated with INS1 protein] results in increased expression of CIDEC mRNA (PMID 23086663)
- [triphenyl phosphate co-treated with Dexamethasone co-treated with the compound co-treated with INS1 protein] results in increased expression of CIDEC mRNA (PMID 34323617)
- [Zinc co-treated with Nickel co-treated with Cobalt co-treated with the compound co-treated with Dexamethasone co-treated with INS1 protein] results in increased expression of CKLF mRNA (PMID 23503329)
- [Dexamethasone co-treated with Rosiglitazone co-treated with the compound co-treated with INS1 protein] results in decreased expression of CLEC3B mRNA (PMID 16054899)
- EGF protein inhibits the reaction [[Dexamethasone co-treated with Rosiglitazone co-treated with the compound co-treated with INS1 protein] results in decreased expression of CLEC3B mRNA] (PMID 16054899)
- Tetrachlorodibenzodioxin inhibits the reaction [[Dexamethasone co-treated with Rosiglitazone co-treated with the compound co-treated with INS1 protein] results in decreased expression of CLEC3B mRNA] (PMID 16054899)
- [the compound co-treated with Dexamethasone co-treated with INS protein] results in increased expression of CLSTN3 mRNA (PMID 24848799)
- [Dexamethasone co-treated with Rosiglitazone co-treated with the compound co-treated with INS1 protein] results in decreased expression of CNN2 mRNA (PMID 16054899)
- [Dexamethasone co-treated with Rosiglitazone co-treated with the compound co-treated with INS1 protein] results in decreased expression of COL11A1 mRNA (PMID 16054899)
- [INS1 protein co-treated with Dexamethasone co-treated with the compound] inhibits the reaction [TGFB1 protein results in increased expression of COL1A1 protein] (PMID 27396813)
- [Dexamethasone co-treated with Rosiglitazone co-treated with the compound co-treated with INS1 protein] results in increased expression of COL4A1 mRNA (PMID 16054899)
- [Dexamethasone co-treated with Rosiglitazone co-treated with the compound co-treated with INS1 protein] results in increased expression of COL6A3 mRNA (PMID 16054899)
- Tetrachlorodibenzodioxin inhibits the reaction [[Dexamethasone co-treated with Rosiglitazone co-treated with the compound co-treated with INS1 protein] results in increased expression of COL6A3 mRNA] (PMID 16054899)
- [licarin A affects the susceptibility to [INS protein co-treated with the compound co-treated with Dexamethasone]] which results in increased expression of COX2 mRNA (PMID 29288687)
- [Rosiglitazone co-treated with the compound co-treated with Dexamethasone co-treated with INS1 protein] results in increased expression of COX7A mRNA (PMID 32417366)
- [the compound co-treated with Dexamethasone co-treated with INS protein] results in increased expression of COX7A1 mRNA (PMID 24848799)
- [licarin A affects the susceptibility to [INS protein co-treated with the compound co-treated with Dexamethasone]] which results in increased expression of COX7A1 mRNA (PMID 29288687)
- [the compound co-treated with Dexamethasone co-treated with INS protein] results in increased expression of COX8B mRNA (PMID 24848799)
- [licarin A affects the susceptibility to [INS protein co-treated with the compound co-treated with Dexamethasone]] which results in increased expression of COX8B mRNA (PMID 29288687)
- [Dexamethasone co-treated with Rosiglitazone co-treated with the compound co-treated with INS1 protein] results in decreased expression of CP mRNA (PMID 16054899)
- [Tetrachlorodibenzodioxin co-treated with EGF protein] inhibits the reaction [[Dexamethasone co-treated with Rosiglitazone co-treated with the compound co-treated with INS1 protein] results in decreased expression of CP mRNA] (PMID 16054899)
- Tetrachlorodibenzodioxin inhibits the reaction [[Dexamethasone co-treated with Rosiglitazone co-treated with the compound co-treated with INS1 protein] results in decreased expression of CP mRNA] (PMID 16054899)
- [the compound co-treated with Dexamethasone co-treated with INS1 protein] results in increased expression of CPT2 mRNA (PMID 23428407)
- 14-deoxy-11,12-didehydroandrographolide inhibits the reaction [[the compound co-treated with Dexamethasone co-treated with INS1 protein] results in increased phosphorylation of CREB1 protein] (PMID 30248417)
- [the compound co-treated with Dexamethasone co-treated with INS1 protein] results in increased phosphorylation of CREB1 protein (PMID 30248417)
- alisol B inhibits the reaction [[Colforsin co-treated with the compound] results in increased phosphorylation of CREB1 protein] (PMID 28051915)
- [Colforsin co-treated with the compound] results in increased phosphorylation of CREB1 protein (PMID 28051915)
- cordycepin inhibits the reaction [the compound results in increased phosphorylation of CREB1 protein] (PMID 21972008)
- [Dexamethasone co-treated with Rosiglitazone co-treated with the compound co-treated with INS1 protein] results in decreased expression of CRKL mRNA (PMID 16054899)
- [Dexamethasone co-treated with Rosiglitazone co-treated with the compound co-treated with INS1 protein] results in decreased expression of CSF1 mRNA (PMID 16054899)
- [the compound co-treated with Dexamethasone co-treated with INS1 protein] results in increased expression of CSL mRNA (PMID 23428407)
- [the compound co-treated with Dexamethasone co-treated with INS1 protein] results in decreased expression of CTNNB1 protein (PMID 31470850)
- boric acid inhibits the reaction [[Dexamethasone co-treated with the compound co-treated with INS protein] results in decreased expression of CTNNB1 protein] (PMID 28285642)
- CTNNB1 protein promotes the reaction [boric acid inhibits the reaction [[Dexamethasone co-treated with the compound co-treated with INS protein] results in increased expression of FABP4 protein]] (PMID 28285642)
- CTNNB1 protein promotes the reaction [boric acid inhibits the reaction [[Dexamethasone co-treated with the compound co-treated with INS protein] results in increased expression of PPARG protein]] (PMID 28285642)
- CTNNB1 protein promotes the reaction [sodium pentaborate inhibits the reaction [[Dexamethasone co-treated with the compound co-treated with INS protein] results in increased expression of FABP4 protein]] (PMID 28285642)
- CTNNB1 protein promotes the reaction [sodium pentaborate inhibits the reaction [[Dexamethasone co-treated with the compound co-treated with INS protein] results in increased expression of PPARG protein]] (PMID 28285642)
- [Dexamethasone co-treated with the compound co-treated with INS protein] results in decreased expression of CTNNB1 protein (PMID 28285642)
- IWR-1 compound inhibits the reaction [Raloxifene Hydrochloride inhibits the reaction [[the compound co-treated with Dexamethasone co-treated with INS1 protein] results in decreased expression of CTNNB1 protein]] (PMID 31470850)
- Raloxifene Hydrochloride inhibits the reaction [[the compound co-treated with Dexamethasone co-treated with INS1 protein] results in decreased expression of CTNNB1 protein] (PMID 31470850)
- sodium pentaborate inhibits the reaction [[Dexamethasone co-treated with the compound co-treated with INS protein] results in decreased expression of CTNNB1 protein] (PMID 28285642)
- [Dexamethasone co-treated with Rosiglitazone co-treated with the compound co-treated with INS1 protein] results in increased expression of CX3CL1 mRNA (PMID 16054899)
- Tetrachlorodibenzodioxin promotes the reaction [[Dexamethasone co-treated with Rosiglitazone co-treated with the compound co-treated with INS1 protein] results in increased expression of CX3CL1 mRNA] (PMID 16054899)
- TNF protein promotes the reaction [[Zinc co-treated with Nickel co-treated with Cobalt co-treated with the compound co-treated with Dexamethasone co-treated with INS1 protein] results in decreased expression of CX3CL1 mRNA] (PMID 23503329)
- [Zinc co-treated with Nickel co-treated with Cobalt co-treated with the compound co-treated with Dexamethasone co-treated with INS1 protein] results in decreased expression of CX3CL1 mRNA (PMID 23503329)
- [Dexamethasone co-treated with Rosiglitazone co-treated with the compound co-treated with INS1 protein] results in decreased expression of CXCL1 mRNA (PMID 16054899)
- [Tetrachlorodibenzodioxin co-treated with EGF protein] inhibits the reaction [[Dexamethasone co-treated with Rosiglitazone co-treated with the compound co-treated with INS1 protein] results in decreased expression of CXCL1 mRNA] (PMID 16054899)
- Tetrachlorodibenzodioxin inhibits the reaction [[Dexamethasone co-treated with Rosiglitazone co-treated with the compound co-treated with INS1 protein] results in decreased expression of CXCL1 mRNA] (PMID 16054899)
- TNF protein inhibits the reaction [[Zinc co-treated with Nickel co-treated with Cobalt co-treated with the compound co-treated with Dexamethasone co-treated with INS1 protein] results in increased expression of CXCL1 mRNA] (PMID 23503329)
- [Zinc co-treated with Nickel co-treated with Cobalt co-treated with the compound co-treated with Dexamethasone co-treated with INS1 protein] results in increased expression of CXCL1 mRNA (PMID 23503329)
- TNF protein inhibits the reaction [[Zinc co-treated with Nickel co-treated with Cobalt co-treated with the compound co-treated with Dexamethasone co-treated with INS1 protein] results in increased expression of CXCL10 mRNA] (PMID 23503329)
- [Zinc co-treated with Nickel co-treated with Cobalt co-treated with the compound co-treated with Dexamethasone co-treated with INS1 protein] results in increased expression of CXCL10 mRNA (PMID 23503329)
- [Zinc co-treated with Nickel co-treated with Cobalt co-treated with the compound co-treated with Dexamethasone co-treated with INS1 protein] results in decreased expression of CXCL11 mRNA (PMID 23503329)
- [Dexamethasone co-treated with Rosiglitazone co-treated with the compound co-treated with INS1 protein] results in decreased expression of CXCL12 mRNA (PMID 16054899)
- [Tetrachlorodibenzodioxin co-treated with EGF protein] inhibits the reaction [[Dexamethasone co-treated with Rosiglitazone co-treated with the compound co-treated with INS1 protein] results in decreased expression of CXCL12 mRNA] (PMID 16054899)
- Tetrachlorodibenzodioxin inhibits the reaction [[Dexamethasone co-treated with Rosiglitazone co-treated with the compound co-treated with INS1 protein] results in decreased expression of CXCL12 mRNA] (PMID 16054899)
- TNF protein inhibits the reaction [[Zinc co-treated with Nickel co-treated with Cobalt co-treated with the compound co-treated with Dexamethasone co-treated with INS1 protein] results in increased expression of CXCL12 mRNA] (PMID 23503329)
- [Zinc co-treated with Nickel co-treated with Cobalt co-treated with the compound co-treated with Dexamethasone co-treated with INS1 protein] results in increased expression of CXCL12 mRNA (PMID 23503329)
- TNF protein promotes the reaction [[Zinc co-treated with Nickel co-treated with Cobalt co-treated with the compound co-treated with Dexamethasone co-treated with INS1 protein] results in decreased expression of CXCL16 mRNA] (PMID 23503329)
- [Zinc co-treated with Nickel co-treated with Cobalt co-treated with the compound co-treated with Dexamethasone co-treated with INS1 protein] results in decreased expression of CXCL16 mRNA (PMID 23503329)
- TNF protein promotes the reaction [[Zinc co-treated with Nickel co-treated with Cobalt co-treated with the compound co-treated with Dexamethasone co-treated with INS1 protein] results in decreased expression of CXCL2 mRNA] (PMID 23503329)
- [Zinc co-treated with Nickel co-treated with Cobalt co-treated with the compound co-treated with Dexamethasone co-treated with INS1 protein] results in decreased expression of CXCL2 mRNA (PMID 23503329)
- [Dexamethasone co-treated with Rosiglitazone co-treated with the compound co-treated with INS1 protein] results in decreased expression of CXCL5 mRNA (PMID 16054899)
- [Tetrachlorodibenzodioxin co-treated with EGF protein] inhibits the reaction [[Dexamethasone co-treated with Rosiglitazone co-treated with the compound co-treated with INS1 protein] results in decreased expression of CXCL5 mRNA] (PMID 16054899)
- Tetrachlorodibenzodioxin inhibits the reaction [[Dexamethasone co-treated with Rosiglitazone co-treated with the compound co-treated with INS1 protein] results in decreased expression of CXCL5 mRNA] (PMID 16054899)
- TNF protein promotes the reaction [[Zinc co-treated with Nickel co-treated with Cobalt co-treated with the compound co-treated with Dexamethasone co-treated with INS1 protein] results in decreased expression of CXCL5 mRNA] (PMID 23503329)
- [Zinc co-treated with Nickel co-treated with Cobalt co-treated with the compound co-treated with Dexamethasone co-treated with INS1 protein] results in decreased expression of CXCL5 mRNA (PMID 23503329)
- TNF protein promotes the reaction [[Zinc co-treated with Nickel co-treated with Cobalt co-treated with the compound co-treated with Dexamethasone co-treated with INS1 protein] results in decreased expression of CXCL9 mRNA] (PMID 23503329)
- [Zinc co-treated with Nickel co-treated with Cobalt co-treated with the compound co-treated with Dexamethasone co-treated with INS1 protein] results in decreased expression of CXCL9 mRNA (PMID 23503329)
- [the compound co-treated with Dexamethasone co-treated with INS protein] results in increased expression of CYCS mRNA (PMID 24848799)
- [Dexamethasone co-treated with the compound] results in increased expression of CYP1B1 mRNA (PMID 15967407)
- [Dexamethasone co-treated with the compound] results in increased expression of CYP1B1 protein (PMID 15967407)
- [the compound co-treated with Dexamethasone co-treated with INS1 protein] results in increased expression of DBI mRNA (PMID 23428407)
- [Dexamethasone co-treated with Rosiglitazone co-treated with the compound co-treated with INS1 protein] results in decreased expression of DCN mRNA (PMID 16054899)
- cordycepin inhibits the reaction [the compound results in increased expression of DCT mRNA] (PMID 21972008)
- [the compound co-treated with Dexamethasone co-treated with INS1 protein] results in increased expression of DGAT1 mRNA (PMID 23428407)
- [Dexamethasone co-treated with Rosiglitazone co-treated with the compound co-treated with INS1 protein] results in increased expression of DGAT1 mRNA (PMID 16054899)
- [Tetrachlorodibenzodioxin co-treated with EGF protein] inhibits the reaction [[Dexamethasone co-treated with Rosiglitazone co-treated with the compound co-treated with INS1 protein] results in increased expression of DGAT1 mRNA] (PMID 16054899)
- Tetrachlorodibenzodioxin inhibits the reaction [[Dexamethasone co-treated with Rosiglitazone co-treated with the compound co-treated with INS1 protein] results in increased expression of DGAT1 mRNA] (PMID 16054899)
- [the compound co-treated with Dexamethasone co-treated with INS1 protein] results in increased expression of DGAT2 mRNA (PMID 23428407)
- [licarin A affects the susceptibility to [INS protein co-treated with the compound co-treated with Dexamethasone]] which results in increased expression of DIO2 mRNA (PMID 29288687)
- [Rosiglitazone affects the susceptibility to [INS protein co-treated with the compound co-treated with Dexamethasone]] which results in increased expression of DIO2 mRNA (PMID 29288687)
- [Rosiglitazone co-treated with the compound co-treated with Dexamethasone co-treated with INS1 protein] results in increased expression of DIO2 mRNA (PMID 32417366)
- [the compound co-treated with Dexamethasone co-treated with INS1 protein] results in decreased expression of DLK1 mRNA (PMID 25559859)
- Silybin inhibits the reaction [[the compound co-treated with Dexamethasone co-treated with INS1 protein] results in decreased expression of DLK1 mRNA] (PMID 25559859)
- [Dexamethasone co-treated with Rosiglitazone co-treated with the compound co-treated with INS1 protein] results in increased expression of DNAJB9 mRNA (PMID 16054899)
- [Tetrachlorodibenzodioxin co-treated with EGF protein] inhibits the reaction [[Dexamethasone co-treated with Rosiglitazone co-treated with the compound co-treated with INS1 protein] results in increased expression of DNAJB9 mRNA] (PMID 16054899)
- Tetrachlorodibenzodioxin inhibits the reaction [[Dexamethasone co-treated with Rosiglitazone co-treated with the compound co-treated with INS1 protein] results in increased expression of DNAJB9 mRNA] (PMID 16054899)
- [licarin A affects the susceptibility to [INS protein co-treated with the compound co-treated with Dexamethasone]] which results in decreased expression of DNM1L mRNA (PMID 29288687)
- [Rosiglitazone affects the susceptibility to [INS protein co-treated with the compound co-treated with Dexamethasone]] which results in decreased expression of DNM1L mRNA (PMID 29288687)
- [Dexamethasone co-treated with INS1 protein co-treated with the compound co-treated with perfluorooctanoic acid] results in increased expression of DNMT1 mRNA (PMID 29094436)
- [Dexamethasone co-treated with INS1 protein co-treated with the compound co-treated with perfluorooctanoic acid] results in increased expression of DNMT3A mRNA (PMID 29094436)
- [Dexamethasone co-treated with INS1 protein co-treated with the compound co-treated with perfluorooctanoic acid] results in increased expression of DNMT3B mRNA (PMID 29094436)
- boric acid inhibits the reaction [[Dexamethasone co-treated with the compound co-treated with INS protein] results in decreased expression of DVL2 mRNA] (PMID 28285642)
- [Dexamethasone co-treated with the compound co-treated with INS protein] results in decreased expression of DVL2 mRNA (PMID 28285642)
- sodium pentaborate inhibits the reaction [[Dexamethasone co-treated with the compound co-treated with INS protein] results in decreased expression of DVL2 mRNA] (PMID 28285642)
- [Dexamethasone co-treated with Rosiglitazone co-treated with the compound co-treated with INS1 protein] results in decreased expression of EDN1 mRNA (PMID 16054899)
- AG 1879 inhibits the reaction [EGF protein promotes the reaction [Tetrachlorodibenzodioxin inhibits the reaction [[Dexamethasone co-treated with the compound] results in increased expression of PPARG protein]]] (PMID 16971554)
- EGF protein inhibits the reaction [[Dexamethasone co-treated with the compound] results in increased expression of PPARG protein] (PMID 16971554)
- EGF protein inhibits the reaction [[Dexamethasone co-treated with Rosiglitazone co-treated with the compound co-treated with INS1 protein] results in decreased expression of FAS mRNA] (PMID 16054899)
- EGF protein inhibits the reaction [[Dexamethasone co-treated with Rosiglitazone co-treated with the compound co-treated with INS1 protein] results in decreased expression of FGF7 mRNA] (PMID 16054899)
- EGF protein inhibits the reaction [[Dexamethasone co-treated with Rosiglitazone co-treated with the compound co-treated with INS1 protein] results in decreased expression of FZD2 mRNA] (PMID 16054899)
- EGF protein inhibits the reaction [[Dexamethasone co-treated with Rosiglitazone co-treated with the compound co-treated with INS1 protein] results in decreased expression of IIGP1 mRNA] (PMID 16054899)

Compound: 1-Methyl-3-isobutylxanthine (MeSH D015056)
